Type: complex
Organism: Homo sapiens

Curated causal relations that act on it:
- RBBP8 (DNA endonuclease RBBP8) up-regulates the activity of [this complex] by relocalization.
  Evidence (PMID 24832651): DNA damage activates ATM and CHK2 kinases, which mediate phosphorylation of CtIP and BRCA1. Phosphorylated CtIP associates with BRCA1 and with the MRN complex leading to the recruitment of the BRCC complex at the site of DNA damage where HR is initiated.
- BABAM2 (BRISC and BRCA1-A complex member 2) is a component of [this complex].
  Evidence (PMID 14636569; Homo sapiens, HEK-293 cell): These findings identify BRCC as a ubiquitin E3 ligase complex that enhances cellular survival following DNA damage. Reconstitution of a recombinant four-subunit complex containing BRCA1/BARD1/BRCC45/BRCC36 revealed an enhanced E3 ligase activity compared to that of BRCA1/BARD1 heterodimer
- BRCA1-BARD1 complex (complex: BRCA1, BARD1) is a component of [this complex].
  Evidence (PMID 14636569; Homo sapiens, HEK-293 cell): These findings identify BRCC as a ubiquitin E3 ligase complex that enhances cellular survival following DNA damage. Reconstitution of a recombinant four-subunit complex containing BRCA1/BARD1/BRCC45/BRCC36 revealed an enhanced E3 ligase activity compared to that of BRCA1/BARD1 heterodimer
- BRCA2 (Breast cancer type 2 susceptibility protein) is a component of [this complex].
  Evidence (PMID 14636569; Homo sapiens, HEK-293 cell): These findings identify BRCC as a ubiquitin E3 ligase complex that enhances cellular survival following DNA damage. Reconstitution of a recombinant four-subunit complex containing BRCA1/BARD1/BRCC45/BRCC36 revealed an enhanced E3 ligase activity compared to that of BRCA1/BARD1 heterodimer
- BRCC3 (Lys-63-specific deubiquitinase BRCC36) is a component of [this complex].
  Evidence (PMID 14636569; Homo sapiens, HEK-293 cell): These findings identify BRCC as a ubiquitin E3 ligase complex that enhances cellular survival following DNA damage. Reconstitution of a recombinant four-subunit complex containing BRCA1/BARD1/BRCC45/BRCC36 revealed an enhanced E3 ligase activity compared to that of BRCA1/BARD1 heterodimer
- RAD51 (DNA repair protein RAD51 homolog 1) is a component of [this complex].
  Evidence (PMID 14636569; Homo sapiens, HEK-293 cell): These findings identify BRCC as a ubiquitin E3 ligase complex that enhances cellular survival following DNA damage. Reconstitution of a recombinant four-subunit complex containing BRCA1/BARD1/BRCC45/BRCC36 revealed an enhanced E3 ligase activity compared to that of BRCA1/BARD1 heterodimer

Regulated entity: BRCC ubiquitin ligase complex
Identifier: SIGNOR-C295
Members: BRCC3, BRCA2, RAD51, BABAM2, BRCA1-BARD1 complex